RHEA:56340: ent-isokauren-2beta-ol + reduced [NADPH--hemoprotein reductase] + O2 = ent-isokaurene-2beta,3beta-diol + oxidized [NADPH--hemoprotein reductase] + H2O + H(+)

Participants:
- ent-isokauren-2beta-ol [2α-hydroxy-ent-isokaurene]: CHEBI:140188; formula C20H32O, charge 0; SMILES CC1=C[C@@]23CC[C@@H]4C(C)(C)C[C@H](O)C[C@@]4(C)[C@@H]2CC[C@@H]1C3
- reduced [NADPH--hemoprotein reductase]: GENERIC:11964; reactive part FMNH2 (CHEBI:57618)
- O2 [dioxygen]: CHEBI:15379; formula O2, charge 0; SMILES O=O
- ent-isokaurene-2beta,3beta-diol [2α,3α-dihydroxy-ent-isokaurene]: CHEBI:140275; formula C20H32O2, charge 0; SMILES CC1=C[C@@]23CC[C@@H]4C(C)(C)[C@H](O)[C@H](O)C[C@@]4(C)[C@@H]2CC[C@@H]1C3
- oxidized [NADPH--hemoprotein reductase]: GENERIC:11965; reactive part FMN (CHEBI:58210)
- H2O [water]: CHEBI:15377; formula H2O, charge 0; SMILES O
- H(+) [hydron]: CHEBI:15378; formula H, charge 1; SMILES [H+]
Reaction SMILES (left to right): [H][C@@]12CC[C@@H]3C[C@]1(C=C3C)CC[C@]1([H])C(C)(C)C[C@H](O)C[C@@]21C.CC1=C(C)C=C2C(=C1)NC1=C(NC(=O)NC1=O)N2C[C@H](O)[C@H](O)[C@H](O)COP(=O)([O-])[O-].O=O>>[H][C@@]12CC[C@@H]3C[C@]1(C=C3C)CC[C@]1([H])C(C)(C)[C@H](O)[C@H](O)C[C@@]21C.CC1=C(C)C=C2C(=C1)/N=C1/C(=O)[N-]C(=O)N=C1N2C[C@H](O)[C@H](O)[C@H](O)COP(=O)([O-])[O-].[H]O[H].[H+]
Status: approved, chemically balanced.
Cross-references: MetaCyc RXN-18938
Comment: RHEA:56340 part-of RHEA:56336

Literature: PMID:25758958, PMID:21985968
